TGFB/Smads and crosstalk pathways in renal fibrosis and inflammation
Diverse Roles of TGF-β/Smads in Renal Fibrosis and Inflammation. Hui Yao Lan. Int J Biol Sci. 2011;7(7):1056-1067. PMC3174390, F1

TGF-β/Smads and crosstalk pathways in renal fibrosis and inflammation. After binding to TβRII, TGF-β1 activates the TβRI-kinase which phosphorylates Smad2 and Smad3. The phosphorylated Smad2 and Smad3 then bind to Smad4 and form the Smad complex, which translocates into the nucleus and regulates the target gene transcription, including Smad7. Smad7 is an inhibitory Smad that functions to block Smad2/3 activation by degrading the TβRI and Smads and to inhibit NF-κB-driven inflammatory response by inducing IκBα, an inhibitor of NF-κB. Note that Ang II and AGEs can activate Smads independent of TGF-β1 via the ERK/p38/MAPK crosstalk pathway. Blue lines (symbols) indicate protective or negative regulation pathways, while red arrows (symbols) represent pathogenic or positive regulation pathways.

Candidate Homo sapiens genes, from OCR of the figure and alias matching: IL1B, SMAD7, SMAD2, SMAD3, SMAD4
Candidate Mus musculus genes, from OCR of the figure and alias matching: Smad7, Smad2, Smad3, Smad4
